A compound

[Properties]
  Formula: C25H24O9
  Exact mass: 468.142
  Mol weight: 468.4527

Name of this compound: 104-1
KEGG compound C12403

[Cross-references]
  PubChem: 582793
  ChEBI: 31050
  3DMET: B04486
  NIKKAJI: J2.783.327F
